Organism: Homo sapiens
Source: CORUM
Cell line: HEK293T cells, HeLa cells, COS7 cells
Purification: coimmunoprecipitation
Reference: PMID 26387735

Subunits (3):
- PPIF (peptidylprolyl isomerase F): Peptidyl-prolyl cis-trans isomerase F, mitochondrial
- SPG7 (SPG7 matrix AAA peptidase subunit, paraplegin): Mitochondrial inner membrane m-AAA protease component paraplegin
- VDAC1 (voltage dependent anion channel 1): Non-selective voltage-gated ion channel VDAC1

Complex: mitochondrial permeability transition pore (PTP) complex (PPIF-SPG7-VDAC1)
SPG7 is a core component of the PTP (permeability transition pore) which not only interacts with matrix protein CypD (PPIF) but also with the OMM channel VDAC1 at OMM/IMM (outer mitochondrial membrane/inner mitochondrial membrane) contact sites. Silencing or disruption of SPG7-CypD binding prevented Ca2+ and ROS-induced mitochondrial membrane potential depolarization and cell death.
Synonyms: PPIF-SPG7-VDAC1 complex
Functions: mitochondrial outer membrane; mitochondrial inner membrane; mitochondrial depolarization
